Reaction: PMF [side 1] + 2 Na(+) [side 2] = PMF [side 2] + 2 Na(+) [side 1]
Mass and charge balanced. Transport between compartments.
Compounds:
- PMF (MNXM01; mnx:PMF), H, charge 1, SMILES [H+]
- Na(+) (MNXM27; chebi:29101), Na, charge 1, SMILES [Na+]

The same reaction in each source database:
- BiGG: H+ [cytosol] + 2 Sodium [extracellular] = 2 Sodium [cytosol] + H+ [extracellular]

Names: Sodium proton antiporter(H:NAis0.5)

Source identifiers: BiGG NAt3_0_5
MetaNetX MNXR159763
